STRN
Type: protein
Organism: Homo sapiens
Identifier: O43815
Protein name: Striatin

Curated causal relations that act on it:
- CTTNBP2NL (CTTNBP2 N-terminal-like protein) up-regulates the activity of STRN by binding.
  Evidence (PMID 23015759; Homo sapiens): Although CTTNBP2 and CTTNBP2NL are different in terms of tissue and subcellular distribution, our data indicate that, similar to CTTNBP2NL, CTTNBP2 associates with members of the striatin family, namely striatin and zinedin. Moreover, CTTNBP2 is critical for the distribution of striatin and zinedin in dendritic spines. The role of CTTNBP2 in the regulation of the synaptic distribution of striatin and zinedin suggests that CTTNBP2 regulates synaptic signaling through PP2A.